KCNJ4 (potassium inwardly-rectifying channel, subfamily J, member 4)
Signalling relations curated in SPIKE. Organism: Homo sapiens.

- Interacts with: LIN7B (IP) [PMID 11742811]